ModelSEED biochemistry: reactions without an EC number (Primary Database) (part 31 of 108)

21104 reactions.

Acetyl-CoA + tabtoxinine-beta-lactam <=> CoA + H+ + N-acetyl-tabtoxinine-beta-lactam
  unnamed reaction, rxn44104; dG'0 -4.3 +/- 0.6 kcal/mol (eQuilibrator); MetaCyc RXN-19257
H2O + Glycogens <=> Maltodextrins
  unnamed reaction, rxn44105; MetaCyc RXN-4301; not balanced as written (MI:C:-186/H:-311/O:-156/R:-1)
O2 + 2 H+ + 2 FERROCYTOCHROME-B5 + Linoleoyl-groups <=> 2 H2O + 2 FERRICYTOCHROME-B5 + pinolenoyl-lipid
  unnamed reaction, rxn44106; MetaCyc RXN-13858
H2O + S-(6-hydroxy-4-methylhexan-4-yl)-L-cysteine <=> NH3 + Pyruvate + 3-methyl-3-sulfanylhexan-1-ol
  unnamed reaction, rxn44107; dG'0 -0.1 +/- 0.7 kcal/mol (eQuilibrator); MetaCyc RXN-19544; Rhea 64740, 64741, 64742, 64743
ACP + glycyl-AMP <=> AMP + Glycyl-glycyl-carrier-proteins
  unnamed reaction, rxn44111; MetaCyc RXN-19456; not balanced as written (MI:C:3/H:3/N:1/O:1/R:1|CI:1)
Nicotinate ribonucleotide + 5-methoxy-benzimidazole <=> H+ + Niacin + 5-methoxybenzimidazole ribotide phosphate
  unnamed reaction, rxn44112; MetaCyc RXN-19300
NAD + (-)-DCA <=> NADH + H+ + (-)-DCA-L
  unnamed reaction, rxn44113; dG'0 6.9 +/- 0.3 kcal/mol (eQuilibrator); MetaCyc RXN-15818
H2O + Tubulin-acetyl-L-lysine <=> Acetate + Protein-L-lysine
  unnamed reaction, rxn44115; MetaCyc RXN-18952
beta-D-GlcA-(1->4)-beta-D-GlcA-(1->3)-alpha-D-GalNAc-(1->6)-alpha-D-GalNAc-diphospho-ditrans,octacis-undecaprenol <=> 2 H+ + 2 Bactoprenyl diphosphate + CPD-19352
  unnamed reaction, rxn44116; MetaCyc RXN-18063; not balanced as written (MI:C:138/H:219/N:2/O:36/P:4/R:1|CI:-6)
ATP + L-Leucine + AcDMPT-L-Alanyl-PhsB <=> PPi + AMP + H+
  unnamed reaction, rxn44117; MetaCyc RXN-17195; not balanced as written (MI:C:-29/H:-51/N:-6/O:-14/P:-2/R:-2/S:-1|CI:1)
5-(4-hydroxy-3-methoxyphenyl)-4-(hydroxymethyl)oxolane-3-carboxylate <=> Vanillin + UNKNOWN
  unnamed reaction, rxn44119; MetaCyc RXN-19414; not balanced as written (CPDFORMERROR)
(4S,5S)-4,5-Dihydroxy-2,6-dioxohexanoate => 4-deoxy-L-erythro-hex-4-enopyranuronate
  unnamed reaction, rxn44120; dG'0 -8.0 +/- 0.7 kcal/mol (eQuilibrator); MetaCyc RXN-12877
12-ethyl-8-isobutylbacteriochlorophyllide d <=> H2O + 12-ethyl-8-isobutyl-3-vinylbacteriochlorophyllide d
  unnamed reaction, rxn44122; MetaCyc RXN-17433
ACP + (L-alanyl)adenylate <=> AMP + H+ + L-alanyl-alanyl-carrier-protein
  unnamed reaction, rxn44124; MetaCyc RXN-19478; not balanced as written (MI:C:3/H:4/N:1/O:1/R:1|CI:2)
DMB-S-MMP + monacolin J acid <=> active simvastatin + methyl-mercaptopropanoate
  unnamed reaction, rxn44125; dG'0 -1.1 +/- 0.4 kcal/mol (eQuilibrator); MetaCyc RXN-15722
S-Adenosyl-L-methionine + Quercetagetin <=> S-Adenosyl-homocysteine + H+ + Patuletin
  unnamed reaction, rxn44128; MetaCyc RXN-13900
O2 + Deoxypodophyllotoxin + Reduced flavin <=> H2O + H+ + Flavin + (-)-epipodophyllotoxin
  unnamed reaction, rxn44130; MetaCyc RXN-8737
H2O + 4-hydroxynorephedrine => O2 + L-Ascorbate + H+ + 4-hydroxyamphetamine
  unnamed reaction, rxn44131; MetaCyc RXN-19389; not balanced as written (MI:C:-6/H:-6/O:-6)
PPi + quinoxaline-2-carboxyl adenylate => ATP + H+ + Quinoxaline-2-carboxylic acid
  unnamed reaction, rxn44132; MetaCyc RXN-17160
5-aminolevulinyl-CoA => CoA + H+ + 2,5-piperidinedione
  unnamed reaction, rxn44133; MetaCyc RXN-15715
H+ + NADH-P-OR-NOP + iso-arabidopaldehyde <=> NAD-P-OR-NOP + iso-arabidopyl alcohol
  unnamed reaction, rxn44134; MetaCyc RXN-16816
GTP + Gentamycins <=> GDP + H+ + Gentamicin-2-prime-prime-phosphate
  unnamed reaction, rxn44137; MetaCyc RXN-16729; Rhea 48872, 48873, 48874, 48875
O2 + 2 H+ + 1-ACYL-2-OLEOYL-SN-GLYCERO-3-PHOSPHOCHOL + 2 FERROCYTOCHROME-B5 <=> H2O + 1-ACYL-2-S-12-HYDROXYOLEOYL-SN-GLYCE + 2 FERRICYTOCHROME-B5
  unnamed reaction, rxn44138; MetaCyc PHOSPHATIDYLCHOLINE-12-MONOOXYGENASE-RXN
L-Gulonolactone + 2 Cytochromes-C-Oxidized <=> L-Ascorbate + 3 H+ + 2 Cytochromes-C-Reduced
  unnamed reaction, rxn44140; MetaCyc RXN-14395
S-Adenosyl-homocysteine + H+ => S-Adenosyl-L-methionine + GSH
  unnamed reaction, rxn44141; MetaCyc RXN-19922; not balanced as written (MI:C:-11/H:-18/N:-3/O:-6/S:-1|CI:1)
Phosphate + H+ => PPi + L-Ascorbate
  ascorbate phosphorylation III, rxn44142; MetaCyc ASCORBATE-PHOSPHORYLATION-III-RXN; not balanced as written (MI:C:-6/H:-6/O:-9/P:-1|CI:3)
O2 + 2 H+ + Geranylgeraniol + 2 Reduced-ferredoxins <=> H2O + 2 Oxidized-ferredoxins + (2E,6E,10E,14E)-2,6,10,14-tetramethylhexadeca-2,6,10,14-tetraene-1,16-diol
  unnamed reaction, rxn44143; MetaCyc RXN-16850
D-Mannose <=> beta-D-Mannose
  unnamed reaction, rxn44144; dG'0 -0.5 +/- 0.0 kcal/mol (openTECR); MetaCyc RXN-14501
ATP + CoA + Mycolipanoic-Acids <=> PPi + AMP + Mycolipanoyl-CoA
  unnamed reaction, rxn44145; MetaCyc RXN-17313
Adenosylcobinamide-GDP + 5-methoxybenzimidazole ribotide phosphate <=> H+ + GMP + 5-methoxybenzimidazolylcobamide
  unnamed reaction, rxn44147; MetaCyc RXN-19304
O2 + 2 H+ + 1-ACYL-2-OLEOYL-SN-GLYCERO-3-PHOSPHOCHOL + 2 FERROCYTOCHROME-B5 <=> 2 H2O + 1-ACYL-2-LINOLEOYL-SN-GLYCERO-3-PHOSPHOC + 2 FERRICYTOCHROME-B5
  unnamed reaction, rxn44149; MetaCyc PHOSPHATIDYLCHOLINE-DESATURASE-RXN
DsrE3A-L-cysteine-S-thiosulfonates <=> TusA-L-cysteine-S-thiosulfonates
  unnamed reaction, rxn44150; MetaCyc RXN-16433
H2O + dalcochinin glucoside <=> D-Glucose + 12-dihydroamorphigenin
  unnamed reaction, rxn44153; MetaCyc RXN-9162
H2O + 6-O-methyl-N-deacetylisoipecoside => D-Glucose + 6-O-methyl-N-deacetylisoipecoside aglycon
  unnamed reaction, rxn44154; dG'0 -3.2 +/- 0.4 kcal/mol (eQuilibrator); MetaCyc RXN-13791
UDPglucuronate + Xyl-Rbo5P-Rbo5P-GalNAc-GlucNAc-Man6P-R <=> UDP + H+ + GlcA-Xyl-Rbo5Px2-GalNAc-GlucNAc-Man6P-R
  unnamed reaction, rxn44156; MetaCyc RXN-19403
S-Adenosyl-homocysteine + Rubrofusarin => S-Adenosyl-L-methionine + Norrubrofusarin
  unnamed reaction, rxn44158; MetaCyc RXN-16923; Rhea 62684, 62685, 62686, 62687
H+ + 4-hydroxy-L-tryptophan => CO2 + 4-hydroxytryptamine
  unnamed reaction, rxn44160; MetaCyc RXN-19124
H2O + D-aspartyl-tRNA-Asp <=> D-Aspartate + ASP-tRNAs
  unnamed reaction, rxn44161; MetaCyc RXN-19728
2 UDP + 2 H+ => UDPglucuronate + UDP-xylose
  unnamed reaction, rxn44162; MetaCyc RXN-19406; not balanced as written (MI:C:-11/H:-15/O:-10|CI:1)
ATP + L-Tyrosine + CPD-17136 <=> PPi + AMP + ACP + prebassianin A
  unnamed reaction, rxn44164; MetaCyc RXN-15898; not balanced as written (CI:-1)
O2 + 3-epi-6-Deoxocathasterone + Reduced flavin <=> H2O + H+ + Flavin + 6-Deoxotyphasterol
  unnamed reaction, rxn44165; MetaCyc RXN-11531
2-chloro-2-(2,4-dichloro-5-oxofuran-2-yl)acetate => H+ + 2,3,5-Trichloro-cis,cis-muconate
  unnamed reaction, rxn44166; MetaCyc RXN-9889
H2O + H+ + (R)-4'-Phosphopantothenoyl-L-cysteine => CO2 + Cysteamine + 4-phosphopantothenate
  unnamed reaction, rxn44168; MetaCyc RXN-18355
H+ + all-trans-Hexaprenyl diphosphate + 1,4-Dihydroxy-6-naphthoate => CO2 + PPi + DMKH2-6
  unnamed reaction, rxn44169; MetaCyc RXN-14909
H+ + Farnesyldiphosphate + (31R)-8-ethyl-12-methylbacteriochlorophyllide e <=> PPi + (31R)-8-ethyl-12-methylbacteriochlorophyll e
  unnamed reaction, rxn44171; MetaCyc RXN-17465
S-Adenosyl-L-methionine + Demethylmenaquinols <=> S-Adenosyl-homocysteine + H+ + Menaquinols
  unnamed reaction, rxn44172; MetaCyc RXN-11046
O2 + 2 H+ + 1-(9Z,12Z,15Z-octadecatrienoyl)-2-hexadecanoyl-sn-glycero-3-phospho-(1'-sn-glycerol) + 2 Reduced-ferredoxins <=> 2 H2O + 1-(9Z,12Z,15Z-octadecatrienoyl)-2-(3E-hexadecenoyl)-sn-glycero-3-phospho-(1'-sn-glycerol) + 2 Oxidized-ferredoxins
  unnamed reaction, rxn44173; MetaCyc RXN-8319
O2 + Palmitoleoyl-ACPs + 2 Reduced-ferredoxins <=> 2 H2O + 2 Oxidized-ferredoxins + 4Z-9Z-Hexadec-4-9-dienoyl-acp
  unnamed reaction, rxn44175; MetaCyc RXN-17168; not balanced as written (CI:2)
S-Adenosyl-L-methionine + 3',4',5'-trimethylmyricetin <=> S-Adenosyl-homocysteine + H+ + 7,3',4',5'-tetramethylmyricetin
  unnamed reaction, rxn44176; MetaCyc RXN-13916
O2 + 2 H+ + 1-(9Z-octadecenoyl)-2-(7Z-hexadecenoyl)-3-O-beta-D-galactosyl-sn-glycerol, + 2 Reduced-ferredoxins <=> 2 H2O + 1-(9Z-octadecenoyl)-2-(7Z,10Z-hexadecadienoyl)-3-O-beta-D-galactosyl-sn-glycerol + 2 Oxidized-ferredoxins
  unnamed reaction, rxn44177; MetaCyc RXN-8302
Cyanidin 3-O-glucoside + 1-O-Vanilloyl-beta-D-glucose => H+ + Vanillate + cyanidin-3,5-diglucoside
  unnamed reaction, rxn44178; dG'0 -20.9 +/- 0.6 kcal/mol (eQuilibrator); MetaCyc RXN-13970
O2 + Galangin + Reduced flavin <=> H2O + H+ + Flavin + Kaempferol
  unnamed reaction, rxn44180; MetaCyc RXN66-595
indol-3-ylmethylisothiocyanate-L-cysteine => 3-aminomethylindole + 2-thioxo1,3-thiazolidine-4-carboxylate
  unnamed reaction, rxn44183; MetaCyc RXNQT-4364
Acetyl-CoA + (7Z)-hexadec-7-enoyl-CoA <=> CoA + 3-oxo-(9Z)-octadecenoyl-CoA
  unnamed reaction, rxn44184; dG'0 7.4 +/- 0.4 kcal/mol (eQuilibrator); MetaCyc RXN-17778; Rhea 47400, 47401, 47402, 47403
2 S-Adenosyl-L-methionine + 6-hydroxymethyl dihydropterin + 2 5,10-Methylenetetrahydromethanopterin + Donor-H2 + 2 Lact-Coa <=> 2 L-Methionine + 2 5'-Deoxyadenosine + 2 7,8-Dihydromethanopterin + Acceptor + 2 Inactive-lactyl-Coa-dehydratases + 2-amino-6-[1-hydroxyethyl]-7-methyl-7,8-dihydropterin
  unnamed reaction, rxn44185; MetaCyc RXN-15732; not balanced as written (CPDFORMERROR)
6-[3-hydroxy-2-(3,5,7-trioxononanoyl)phenyl]-3,5-dioxohexanoate => 2 H2O + H+ + 12-Deoxyaklanonic acid
  unnamed reaction, rxn44186; MetaCyc RXN-17998
O2 + holyrine A + Donor-H2 <=> H2O + Acceptor + holyrine B
  unnamed reaction, rxn44187; MetaCyc RXN-10932; not balanced as written (CPDFORMERROR)
NADP + Isobutyl alcohol <=> NADPH + H+ + isobutanal
  unnamed reaction, rxn44188; dG'0 6.9 +/- 0.3 kcal/mol (eQuilibrator); MetaCyc RXN0-7119
NADH + O2 + H+ + Isoprene => H2O + NAD + (3R)-3,4-epoxy-3-methylbut-1-ene
  unnamed reaction, rxn44190; MetaCyc RXN-17591
Malonyl-acyl-carrierprotein- + a cis-delta15-C34:1-[acp] <=> CO2 + ACP + a cis-delta17-3-oxo-C36:1-[acp]
  cis-delta17-3-oxo-C36:1-[acyl-carrier protein] synthase, rxn44191; MetaCyc RXN1G-840
2-{[(4-methoxybenzyl)(methyl)amino]methyl}-2-methylpropane-1,3-diol => H2O + 1-(4-methoxyphenyl)-N-methyl-N-[(3-methyloxetan-3-yl)methyl]methanamine
  unnamed reaction, rxn44192; MetaCyc RXN-19352; Rhea 55764, 55765, 55766, 55767
Proteins-with-N-Terminal-L-Glutamate <=> H2O + Protein-N-terminal-5-oxo-prolines
  unnamed reaction, rxn44194; MetaCyc RXN-19146
H2O + 1,3-Diacylglycerol <=> Fatty-Acids + Monoacylglycerols
  unnamed reaction, rxn44196; MetaCyc RXN-12433; not balanced as written (CPDFORMERROR)
delphinidin 3-rhamnoglucoside + 1-O-4-hydroxybenzoyl-beta-D-glucose <=> H+ + 4-Hydroxybenzoate + bisdeacylplatyconin
  delphinidin 3-rutinoside 7-glucosyltransferase, rxn44198; MetaCyc RXN-15351
O2 + H+ + Theophylline + NADH-P-OR-NOP <=> H2O + Formaldehyde + 3-Methylxanthine + NAD-P-OR-NOP
  theophylline N3-demethylase, rxn44199; MetaCyc RXN-13108
2 H+ + 2 NO + 2 e- <=> H2O + Nitrous oxide
  unnamed reaction, rxn44201; MetaCyc RXN-13579; Rhea 10988, 10989, 10990, 10991; not balanced as written (MI:R:-2|CI:-2)
NADH + O2 + H+ + 2,5-dimethylphenol => H2O + NAD + 5-(hydroxymethyl)-2-methylphenol
  unnamed reaction, rxn44202; MetaCyc RXN-16951
Phosphate + UMP <=> Uracil + Ribose 1,5-bisphosphate
  unnamed reaction, rxn44204; MetaCyc RXN-14700; Rhea 36991, 36992, 36993, 36994
H2O + DHB-Arginyl-Arginyl-Carrier-Proteins + Seryl-Seryl-Carrier-Proteins <=> 2 H+ + 2 ACP + N-[N'-(2,3-dihydroxybenzoyl)arginyl]serine
  unnamed reaction, rxn44205; MetaCyc RXN-19502; not balanced as written (MI:C:-6/H:-8/N:-2/O:-2/R:-2|CI:-4)
ATP + L-Aspartate + 4-(beta-D-ribofuranosyl)hydroxybenzene 5'-phosphate <=> ADP + Phosphate + 2 H+ + 4-(beta-D-ribofuranosyl)-N-succinylaminobenzene 5'-phosphate
  unnamed reaction, rxn44206; MetaCyc RXN-15741
Protein-L-Asparagine + omega-saturated C55 dolichol phosphate oligosaccharide <=> H+ + Glycoprotein-Asn-oligosaccharides + omega-saturated C55 dolichol phosphate
  unnamed reaction, rxn44207; MetaCyc RXN-16760
CPD-19854 <=> CO2 + Non-branched-alkenes
  unnamed reaction, rxn44209; MetaCyc RXN-18558; Rhea 18345, 18346, 18347, 18348
NADPH + O2 + H+ + Mycinamicin V => H2O + NADP + Mycinamicin II
  unnamed reaction, rxn44210; MetaCyc RXN-15050
O2 + (+)-Sandaracopimaradiene + Reduced flavin <=> H2O + H+ + Flavin + 7beta-hydroxy-ent-sandaracopimaradiene
  unnamed reaction, rxn44211; MetaCyc RXN-15394
H2O + O2 + Glucoiberin => H+ + methanesulfonate + 3-hydroxypropyl-glucosinolate
  unnamed reaction, rxn44212; MetaCyc RXN-2223
Mithramycin-Intermediate-I <=> 2 H2O + H+ + CPD-14356
  unnamed reaction, rxn44213; MetaCyc RXN-18000
S-Adenosyl-L-methionine + (S)-Nororientaline <=> S-Adenosyl-homocysteine + H+ + (S)-norlaudanine
  unnamed reaction, rxn44216; MetaCyc RXN-14869
O2 + Reduced flavin + omega-hydroxymenaquinone-4 <=> 2 H2O + H+ + Flavin + omega-oxomenaquinone-4
  unnamed reaction, rxn44218; MetaCyc RXN-19674
O2 + 2 H+ + 1-(9Z-octadecenoyl)-2-(3E-hexadecenoyl)-sn-glycero-3-phospho-(1'-sn-glycerol) + 2 Reduced-ferredoxins <=> 2 H2O + 1-(9Z,12Z-octadecadienoyl)-2-(3E-hexadecenoyl)-sn-glycero-3-phospho-(1'-sn-glycerol) + 2 Oxidized-ferredoxins
  unnamed reaction, rxn44219; MetaCyc RXN-1726
O2 + 2 H+ + 2 Reduced-ferredoxins + 2 2,3,4-tribromo-1H-pyrrole <=> 2 H2O + 2 Oxidized-ferredoxins + hexabromo-2,2'-bipyrrole
  unnamed reaction, rxn44221; MetaCyc RXN-19075
UDPglucuronate + Estradiol <=> UDP + H+ + Glucuronosylestradiol
  unnamed reaction, rxn44223; dG'0 -0.5 +/- 0.6 kcal/mol (eQuilibrator); MetaCyc RXN-19623; Rhea 52464, 52465, 52466, 52467
H2O + 3-(glutathion-S-yl)-(3-methyl)butanol <=> L-Glutamate + 3-methylbutanol-cysteinylglycine
  unnamed reaction, rxn44226; dG'0 -3.6 +/- 0.7 kcal/mol (eQuilibrator); MetaCyc RXN-19732
O2 + Abietal + Reduced flavin <=> H2O + 2 H+ + Abietate + Flavin
  unnamed reaction, rxn44228; MetaCyc RXN-8510
6 NADPH + 3 S-Adenosyl-L-methionine + 3 H+ + Malonyl-CoA + 3 L-Cysteine + salicylate-adenylate => 8 H2O + 6 NADP + CoA + AMP + Yersiniabactin
  unnamed reaction, rxn44229; MetaCyc RXN-11105; not balanced as written (MI:C:-43/H:-63/N:-18/O:-14/S:-3|CI:-1)
D-Glutamine + D-GLUTAMYL-PEPTIDE <=> NH3
  unnamed reaction, rxn44230; MetaCyc 2.3.2.1-RXN; not balanced as written (MI:C:-10/H:-15/N:-3/O:-6/R:-1|CI:1)
H2O + 2-sulfinoacetaldehyde <=> Acetaldehyde + Sulfite
  unnamed reaction, rxn44232; MetaCyc RXN-14908; Rhea 58060, 58061, 58062, 58063
Provitamin D3 => 14alpha-hydroxy-cholesta-4,7-diene-3,6-dione
  unnamed reaction, rxn44233; MetaCyc RXN-14674; not balanced as written (MI:H:-4/O:2)
Fosfomycin + BSH <=> bacillithiol-fosfomycin
  unnamed reaction, rxn44234; MetaCyc RXN-16037
Acetyl-CoA + L-methionyl-L-aspartyl-Protein <=> CoA + H+
  unnamed reaction, rxn44237; MetaCyc RXN-17852; not balanced as written (MI:C:-11/H:-16/N:-2/O:-5/R:-1/S:-1|CI:1)
O2 + Reduced flavin + MK-4 <=> H2O + H+ + Flavin + omega-hydroxymenaquinone-4
  unnamed reaction, rxn44238; MetaCyc RXN-19673
H+ + RH + Stearidonoyl-CoA <=> CoA + CPD-17278
  unnamed reaction, rxn44239; MetaCyc RXN-16041; not balanced as written (CI:-1)
NADPH => NADP + L-Ascorbate
  dehydroascorbate reductase, rxn44240; MetaCyc RXN-10980; not balanced as written (MI:C:-6/H:-6/O:-6)
(3S,6Z,9Z,12Z,15Z,18Z,21Z)-3-hydroxytetracosa-6,9,12,15,18,21-hexaenoyl-CoA <=> H2O + (2E,6Z,9Z,12Z,15Z,18Z,21Z)-Tetracosahepta-2,6,9,12,15,18,21-enoyl- CoA
  unnamed reaction, rxn44242; dG'0 0.6 +/- 0.4 kcal/mol (eQuilibrator); MetaCyc RXN-16135; Rhea 39123, 39124, 39125, 39126
ATP + Prenol <=> ADP + H+ + DMAP
  unnamed reaction, rxn44243; dG'0 -2.7 +/- 0.4 kcal/mol (eQuilibrator); MetaCyc RXN0-7298
ATP + CoA + 18-Hydroxyoleate <=> PPi + AMP + (9Z)-18-hydroxyoctadec-9-enoyl-CoA
  unnamed reaction, rxn44245; dG'0 -3.2 +/- 1.6 kcal/mol (dGPredictor); MetaCyc RXN-16402
S-Adenosyl-L-methionine + (5S)-2,3,5-trihydroxy-5-(hydroxymethyl)cyclohex-2-en-1-one <=> S-Adenosyl-homocysteine + H+ + (S)-4-deoxygadusol
  unnamed reaction, rxn44246; MetaCyc RXN-17896
5-chloro-3-oxoadipate <=> H+ + Cl- + Maleylacetate
  unnamed reaction, rxn44247; MetaCyc RXN-18362
CDPethanolamine + 1-Alkyl-2-acyl-glycerol <=> CMP + H+ + 1-Alkyl-2-acyl-glycerol-P-Etn
  unnamed reaction, rxn44250; MetaCyc RXN-17731
S-Adenosyl-L-methionine + griseophenone D <=> S-Adenosyl-homocysteine + H+ + Griseophenone C
  unnamed reaction, rxn44252; MetaCyc RXN-16535
CMP-N-acetylneuraminate + D-Galactosyl-1,4-N-acetyl-beta-D-glucosaminyl-1,3-beta-D-galactosyl- 1,4-beta-D-glucosylceramide <=> CMP + H+ + Ganglioside-6-LM1
  unnamed reaction, rxn44253; MetaCyc RXN-18313
NH3 + (E)-Cinnamate <=> L-beta-Phenylalanine
  unnamed reaction, rxn44254; MetaCyc RXN-18527
(5R)-2,3,5-trihydroxy-5-(hydroxymethyl)cyclohex-2-en-1-one <=> (5S)-2,3,5-trihydroxy-5-(hydroxymethyl)cyclohex-2-en-1-one
  unnamed reaction, rxn44255; dG'0 0.0 +/- 0.0 kcal/mol (eQuilibrator); MetaCyc RXN-17895
UDP-glucose + Geraniol <=> UDP + H+ + geranyl beta-D-glucopyranoside
  unnamed reaction, rxn44256; dG'0 -3.0 +/- 0.6 kcal/mol (eQuilibrator); MetaCyc RXN-16939
ATP + 2-Oxoglutarate + UDP-4-amino-4,6-dideoxy-N-acetyl-beta-L-altrosamine <=> ADP + Phosphate + H+ + UDP-solosamine
  unnamed reaction, rxn44257; dG'0 -5.6 +/- 0.7 kcal/mol (eQuilibrator); MetaCyc RXN-18325
GDP-beta-L-fucose + O-methyl-4-O-[alpha-L-rhamnopyranosyl-(1->3)-2-O-methyl-alpha-L-rhamnopyranosyl]-hydroxybenzoate <=> GDP + H+ + O-methyl-4-O-[alpha-L-fucopyranosyl-(1->3)-alpha-L-rhamnopyranosyl-(1->3)-2-O-methyl-alpha-L-rhamnopyranosyl]-hydroxybenzoate
  unnamed reaction, rxn44258; dG'0 -2.1 +/- 0.6 kcal/mol (eQuilibrator); MetaCyc RXN-17286
O2 + 15(S)-HETE => LXA4
  unnamed reaction, rxn44262; MetaCyc RXN-23428, RXN66-491
H2O + sinalbin <=> D-Glucose + H+ + (E)-2-(4-hydroxyphenyl)-N-(sulfonatooxy)ethenimidothioate
  unnamed reaction, rxn44263; MetaCyc RXN-18763
18-hydroxylinoleoyl-CoA + 1-(18-hydroxyoleoyl)-2-lyso-phosphatidate <=> CoA + 1-[18-hydroxyoeoyl]-2-[18-hydroxy-lioleoyl]-sn-glycerol 3-phosphate
  unnamed reaction, rxn44264; dG'0 -0.3 +/- 0.6 kcal/mol (eQuilibrator); MetaCyc RXN-16118
4alpha-methyl-cholesta-8-enol <=> Lophenol
  unnamed reaction, rxn44265; MetaCyc RXN-4286
beta-Hydroxyarginine => H2O + H+ + 1-Pyrroline-5-carboxylate + Guanidine
  unnamed reaction, rxn44267; MetaCyc RXN-12536
H+ + 3-carboxy-9-(methylsulfanyl)-2-oxononanoate => CO2 + 9-Methylthio-2-nonanoic acid
  unnamed reaction, rxn44269; MetaCyc RXN-18203
NADP + Phosphate + LysW-L-glutamate-5-semialdehyde <=> NADPH + H+ + LysW-L-glutamate-5-phosphate
  unnamed reaction, rxn44270; MetaCyc RXN-15006
H+ + Aminated-Amine-Donors + 2-(2-methylidenecyclopropyl)-2-oxoacetate <=> alpha-(Methylenecyclopropyl)glycine + Deaminated-Amine-Donors
  unnamed reaction, rxn44271; MetaCyc RXN-9189; not balanced as written (CI:-1)
O-Carbamoyladenylate + HypE-Proteins <=> AMP + H+ + HypE-S-carboxamide
  unnamed reaction, rxn44272; MetaCyc RXN-15915
O2 + 2 H+ + 4alpha-hydroxymethyl,4beta,14alpha-dimethyl-9beta,19-cyclo-5alpha-ergost-24(241)-en-3beta-ol + 2 FERROCYTOCHROME-B5 <=> 2 H2O + 4alpha-formyl,4beta,14alpha-dimethyl-9beta,19-cyclo-5alpha-ergost-24(241)-en-3beta-ol + 2 FERRICYTOCHROME-B5
  unnamed reaction, rxn44274; MetaCyc RXN-11925
O2 + Amphetamine + Reduced flavin <=> H2O + H+ + Flavin + 4-hydroxyamphetamine
  unnamed reaction, rxn44275; MetaCyc RXN66-600
NAD + 3-(6'-Methylthio)hexylmalate <=> NADH + CO2 + 9-Methylthio-2-nonanoic acid
  unnamed reaction, rxn44279; MetaCyc RXNQT-4174
H2O + Lipoyl-Protein-N6-lipoyllysine <=> (R)-Lipoic acid + BCCP-monomers
  unnamed reaction, rxn44280; MetaCyc RXN-13031
NADP + Allysine + ACP <=> NADPH + H+ + 2-Aminoadipyl-LYS2
  unnamed reaction, rxn44281; MetaCyc RXN-16758; not balanced as written (MI:C:3/H:4/N:1/O:1/R:1|CI:2)
RNA-Containing-Uridine <=> 5Prime-OH-Terminated-RNAs + RNA-3-Uridine-23-Cyclophosphate
  unnamed reaction, rxn44282; MetaCyc RXN-19936
UDP-glucose + Anthocyanidin-3-O-beta-D-glucosides <=> UDP + H+ + Anthocyanidin-3,5-diglucoside
  unnamed reaction, rxn44283; MetaCyc RXN-13966; not balanced as written (MI:H:6/O:3/R:-7|CI:-1)
O2 + 2 H+ + 2 FERROCYTOCHROME-B5 + Gamma-linolenoyl-groups <=> 2 H2O + 2 FERRICYTOCHROME-B5 + CPD-17280
  unnamed reaction, rxn44284; MetaCyc RXN-11681
H2O + Apiofuranosylglu-7-hydroxyisoflavonoids <=> 7-hydroxyisoflavones + beta-D-apiofuranosyl-(1->6)-D-glucose
  unnamed reaction, rxn44285; MetaCyc RXN-9156
GTP + Tobramycin <=> GDP + H+ + tobramycin 2''-phosphate
  unnamed reaction, rxn44287; dG'0 4.4 +/- 0.6 kcal/mol (eQuilibrator); MetaCyc RXN-16732
H2O + 2-aminoethanethiol dihydrogen phosphate (ester) => Phosphate + Cysteamine
  unnamed reaction, rxn44289; MetaCyc RXN-14514; Rhea 37251, 37252, 37253, 37254
UDP-D-galactopyranose + isovitexin 2''-O-arabinoside <=> UDP + isovitexin 2''-O-arabinosyl 7-O-galactoside
  vitexin 2,,-O-arabinoside 7-O-galactosyltransferase, rxn44290; MetaCyc RXN-16846
H+ + 2,4,6-trinitrophenol dihydride-Meisenheimer complex, aci-nitro form <=> Nitrite + 2,4-dinitrophenol hydride sigma-complex
  unnamed reaction, rxn44291; MetaCyc RXN-16306
O2 + H+ + 2 2,4-Dibromophenol + 2 Reduced-ferredoxins <=> 2 H2O + 2 Oxidized-ferredoxins + 2'-OH-BDE68
  unnamed reaction, rxn44293; MetaCyc RXN-19060
NADH + O2 + H+ + indol => NAD + cis-indole-2,3-dihydrodiol
  unnamed reaction, rxn44294; MetaCyc RXN-9819
2 [N-acetylglucosamine-N-acetylmuramoyl-L-alanyl-D-glutamyl-L-lysyl-D-alanyl-D-alanine]2 diphospho-undecaprenyl => D-Alanine + a peptidoglycan with D,D cross-links (meso-diaminopimelate containing)
  peptidoglycan transpeptidase (Gram-negative bacteria), rxn44297; MetaCyc RXN-11302
Acetyl-CoA + S-Substituted-L-Cysteines <=> CoA + H+ + Mercapturic acid
  unnamed reaction, rxn44299; MetaCyc 2.3.1.80-RXN
O2 + Reduced flavin + omega-Hydroxyphylloquinone <=> 2 H2O + H+ + Flavin + omega-oxophylloquinone
  unnamed reaction, rxn44300; MetaCyc RXN-19682
6alpha-Hydroxycampestanol + Acceptor <=> 6-Oxocampestanol + Donor-H2
  unnamed reaction, rxn44301; MetaCyc RXN-714; not balanced as written (CPDFORMERROR)
ATP + CoA + (3E)-3-pentenoate <=> PPi + AMP + 3-pentenoyl-CoA
  unnamed reaction, rxn44303; dG'0 -2.8 +/- 0.4 kcal/mol (eQuilibrator); MetaCyc RXN-19195
6 NADPH + 6 H+ + 3 Malonyl-acyl-carrierprotein- + 3-Hydroxypropanoyl-ACP <=> 3 H2O + 6 NADP + 3 CO2 + 3 ACP + 9-Hydroxynonanoyl-ACP
  unnamed reaction, rxn44304; MetaCyc RXN-19853
O2 + beta-Amyrin + Reduced flavin <=> H2O + H+ + Flavin + 3beta-erythrodiol
  unnamed reaction, rxn44305; MetaCyc RXN-13503
L-Lysine => delta1-Piperideine-6-L-carboxylate
  unnamed reaction, rxn44307; MetaCyc RXN-16669; not balanced as written (MI:H:-7/N:-1|CI:-2)
NAD-P-OR-NOP + 3,4-dihydroxy-2-methyl-4-farnesyl-3H-quinolin-1-ium-1-olate <=> H+ + NADH-P-OR-NOP + 4-hydroxy-2-methyl-3-oxo-4-farnesyl-3,4-dihydroquinoline-1-oxide
  unnamed reaction, rxn44308; MetaCyc RXN-15030
3 H+ + p-his-tRNAS + RNA-Ligase-L-lysine-adenylate <=> App-his-tRNAs + BCCP-monomers
  unnamed reaction, rxn44309; MetaCyc RXN-17926
H2O + ecdysone 22-phosphate => Phosphate + Ecdysone
  unnamed reaction, rxn44310; dG'0 -4.6 +/- 0.4 kcal/mol (eQuilibrator); MetaCyc RXN-14766; Rhea 63576, 63577, 63578, 63579
(3R)-3-(6-hydroxy-2H-1,3-benzodioxol-5-yl)-3,4-dihydro-2H-1-benzopyran-4,7-diol <=> H2O + 7,2'-dihydroxy-4',5'-methylenedioxyisoflav-3-ene
  soflavene synthase, rxn44311; dG'0 2.4 +/- 0.7 kcal/mol (eQuilibrator); MetaCyc RXN-16376
Peptidoglycan-dimer <=> NAcMur-Peptide-NAcGlc-Undecaprenols + GlcNAc-1-6-anhydro-MurNAc-pentapeptide
  unnamed reaction, rxn44313; MetaCyc RXN0-5190
UDP-N-acetylglucosamine + GlcNAc-b2-O-D-mannosyl-Protein <=> UDP + H+ + GlcNAc-b2-GlcNAc-b6-O-D-mannosyl-Protein
  unnamed reaction, rxn44315; MetaCyc RXN-18949
2 Hemigossypol + Acceptor <=> Gossypol + Donor-H2
  unnamed reaction, rxn44316; MetaCyc RXN-9048; not balanced as written (CPDFORMERROR)
Succinyl-CoA + D-Malate <=> Succinate + (2R)-4-malyl-CoA
  unnamed reaction, rxn44317; MetaCyc RXN-14935; Rhea 40655, 40656, 40657, 40658
O2 + Reduced flavin + terpendole F <=> 2 H2O + H+ + Flavin + Terpendole G
  terpendole F oxidase, rxn44319; MetaCyc RXN-15956
O2 + Myrcene + Reduced flavin <=> H2O + H+ + Flavin + (-)-ipsdienol
  unnamed reaction, rxn44321; MetaCyc RXN-15039
H+ + RH + 2-carboxyl-cerotoyl-CoA + CPD1G-408 <=> CoA + CO2 + AMP + 3-oxo-C87-trans-keto-mycolate-pks13
  trans-keto-meroacyl-AMP transferase, rxn44322; MetaCyc RXN1G-297; not balanced as written (CI:-1)
NADP + 3R-9Z-3-hydroxy-octadec-9-enoyl-ACPs <=> NADPH + 9Z-3-oxo-octadec-9-enoyl-ACPs
  unnamed reaction, rxn44324; MetaCyc RXN-16626; not balanced as written (CI:-1)
O2 + emodin dianthrone + Donor-H2 <=> 2 H2O + 2 H+ + Acceptor + 1,3,4,6,8,15-Hexahydroxy-10,13-dimethyl-dibenzo[a,o]perylene-7,16-dione
  phenolic oxidative coupling protein, rxn44325; MetaCyc RXN-9072; not balanced as written (CPDFORMERROR)
H2O + 3-oxo-delta4,6-cholyl-CoA => CoA + H+ + 12alpha-Hydroxy-3-oxochola-4,6-dienoate
  unnamed reaction, rxn44326; dG'0 -6.7 +/- 1.5 kcal/mol (dGPredictor); MetaCyc RXN-19431
NADH + O2 + H+ + Flaviolin => H2O + NAD + 2,5,7,8-tetrahydroxynaphthalene-1,4-dione
  unnamed reaction, rxn44328; MetaCyc RXN-15585
NADP + 4-methylzymosterol <=> NADPH + H+ + 4alpha-methyl-5alpha-cholesta-8,14,24-trien-3beta-ol
  sterol,NADPH:oxygen oxidoreductase (14-methyl cleaving), rxn44330; MetaCyc RXN-11878
O2 + 2-Oxoglutarate + an-Nsup3sup-methylcytosine-in-DNA <=> CO2 + Succinate + Formaldehyde + H+ + DNA-Cytosines
  unnamed reaction, rxn44331; MetaCyc RXN-18738
O2 + 2 H+ + (7Z,10Z,13Z,16Z,19Z)-Docosapentaenoyl-CoA + 2 FERROCYTOCHROME-B5 <=> 2 H2O + (4Z,7Z,10Z,13Z,16Z,19Z)-Docosahexaenoyl-CoA + 2 FERRICYTOCHROME-B5
  unnamed reaction, rxn44333; MetaCyc RXN-17119
H2O + 3,3'-thiodipropanoate <=> Hydracrylic acid + 3-mercaptopropanoic acid
  unnamed reaction, rxn44337; MetaCyc RXN-15370
O2 + H+ + 4alpha-formyl-5alpha-cholesta-8,24-dien-3beta-ol + 2 FERROCYTOCHROME-B5 <=> H2O + 4alpha-carboxy-5alpha-cholesta-8,24-dien-3beta-ol + 2 FERRICYTOCHROME-B5
  4alpha-formyl-5alpha-cholesta-8,24-dien-3beta-ol 4-hydroxylase, rxn44338; MetaCyc RXN66-317
O2 + 2 H+ + Hexanoyl-ACP + 2 Reduced-ferredoxins <=> 2 H2O + 2 Oxidized-ferredoxins + 5-hexenoyl-ACPs
  unnamed reaction, rxn44341; MetaCyc RXN-16467; not balanced as written (MI:C:3/H:5/N:1/O:1/R:1|CI:2)
NeuAc-alpha2->8NeuAc-alpha2->8NeuAc2->3LacCer + UDP-GalNAc <=> UDP + H+ + Ganglioside-GT2
  unnamed reaction, rxn44343; MetaCyc RXN-18294; Rhea 47580, 47581, 47582, 47583
Acetyl-CoA + (11Z)-octadec-11-en-1-ol <=> CoA + acetyl (11Z)-octadec-11-enoate
  unnamed reaction, rxn44345; dG'0 0.1 +/- 0.6 kcal/mol (eQuilibrator); MetaCyc RXN-19417
6 NADPH + 9 H+ + 3 D-methylmalonyl-CoA + Long-Chain-Acyl-ACPs <=> 3 H2O + 6 NADP + 3 CoA + 3 CO2 + Tri-methylated-mycocerosyl-MAS
  unnamed reaction, rxn44348; MetaCyc RXN-18051
H+ + DMSP + ACYL-COA <=> DMSP-CoA + Carboxylates
  Dimethylsulfoniopropioyl-CoA synthase, rxn44351; MetaCyc RXN-9760
H2O + 3,15-acetyl-deoxynivalenol <=> Acetate + H+ + 3-ADON
  3,15-acetyldeoxynivalenol 15-esterase, rxn44352; MetaCyc RXN-17045
GDP-beta-L-fucose + Type-1-H-Antigen <=> GDP + H+ + Antigen-Leb
  unnamed reaction, rxn44353; MetaCyc RXN-18252
NAD-P-OR-NOP + 7-hydroxy-pre-bikaverin <=> 2 H+ + NADH-P-OR-NOP + 7,10-diketo-pre-bikaverin
  unnamed reaction, rxn44354; MetaCyc RXN-16886
Beta-C-phycocyanin-PCB155 <=> L-Cysteine-Desulfurases + (2R,3E)-phycocyanobilin
  unnamed reaction, rxn44360; MetaCyc RXN-15992
Xyloglucans-Galactose-3 + UDP-D-galactopyranose <=> UDP + Xyloglucans-Galactose-23
  unnamed reaction, rxn44362; MetaCyc RXN-12418; not balanced as written (MI:C:-1/H:-3|CI:-1)
O2 + GSH + 5-Methylthiopentanaldoxime + Reduced flavin <=> 2 H2O + H+ + Flavin + 5-methylthiopentylhydroximoyl-glutathione
  unnamed reaction, rxn44363; MetaCyc RXN-18165
O2 + 2 H+ + Cholesterol + 2 Reduced-ferredoxins <=> H2O + 2 Oxidized-ferredoxins + (25S)-26-hydroxycholesterol
  unnamed reaction, rxn44364; MetaCyc RXN-17655
ATP + 2-Oxoglutarate + N5-2,4-diaminobutanoate-N1-citryl-N3-dec-2-enoyl-N3-hydroxy-1,3-diaminopropane <=> PPi + AMP + H+ + baumannoferrin A
  unnamed reaction, rxn44367; MetaCyc RXN-19512
2 NADPH + O2 + 2 H+ + (-)-Vestitol => H2O + 2 NADP + 10,2'-dihydroxy-4'-methoxy-isoflav-8-ene-7-one
  unnamed reaction, rxn44368; MetaCyc RXN-16257
NADP + (3R,4S,9R,11R)-29-(4-hydroxyphenyl)-4-methylnonacosane-3,9,11-triol <=> NADPH + H+ + (4S,9R,11R)-9,11-dihydroxy-29-(4-hydroxyphenyl)-4-methylnonacosan-3-one
  unnamed reaction, rxn44369; dG'0 6.4 +/- 0.3 kcal/mol (eQuilibrator); MetaCyc RXN-17305
NADPH + O2 + H+ + prefusarin => H2O + NADP + 20-hydroxy-prefusarin
  unnamed reaction, rxn44370; MetaCyc RXN-16740
NADH + O2 + H+ + butane => H2O + NAD + (2R)-2-butanol
  unnamed reaction, rxn44372; MetaCyc RXN-17664
PigG-pyrrole-2-carboxylate <=> PigJ-pyrrole-2-carboxylate
  unnamed reaction, rxn44373; MetaCyc RXN-15781
UDP-D-galactopyranose + CPD-16494 <=> UDP + H+ + I-antigens
  unnamed reaction, rxn44374; MetaCyc RXN-15278
O2 + 2 H+ + 17alpha-Hydroxyprogesterone + 2 Reduced-adrenal-ferredoxins <=> H2O + Cortodoxone + 2 Oxidized-adrenal-ferredoxins
  unnamed reaction, rxn44375; MetaCyc RXN66-356
O2 + 2-Oxoglutarate + L-Threonine => CO2 + Succinate + 4-Hydroxy-L-threonine
  unnamed reaction, rxn44376; MetaCyc RXN-13639
ATP + octanoate + BCCP-monomers <=> PPi + AMP + H+ + Octanoylated-domains
  unnamed reaction, rxn44377; MetaCyc RXN0-5098
dTDP-4-amino-4,6-dideoxy-D-glucose + FORMYL-THF-GLU-N <=> H+ + THF-GLU-N + dTDP-4-formamido-4,6-dideoxy-alpha-D-glucose
  unnamed reaction, rxn44378; MetaCyc RXN-19790
H+ + NADH-P-OR-NOP + GDP-4-oxo,6-deoxy-D-lyxo-heptose <=> NAD-P-OR-NOP + GDP-6-deoxy-D-manno-heptose
  unnamed reaction, rxn44380; MetaCyc RXN-16164
O2 + 2 H+ + 2 Reduced-ferredoxins + 4-hydroxy-beta,beta-carotene <=> H2O + 4,4'-dihydro-beta,beta-carotene + 2 Oxidized-ferredoxins
  unnamed reaction, rxn44383; MetaCyc RXN-16414
3-hydroxy-dihomo gamma-linolenoyl-CoA <=> H2O + dihomo gamma-linolenoyl-2-enoyl-CoA
  unnamed reaction, rxn44384; dG'0 0.6 +/- 0.4 kcal/mol (eQuilibrator); MetaCyc RXN-12969; Rhea 39315, 39316, 39317, 39318
O2 + Androstenedione + Reduced flavin <=> H2O + H+ + 19-Hydroxyandrostenedione + Flavin
  unnamed reaction, rxn44385; MetaCyc RXN66-344
(13S,14R)-13-O-acetyl-1,8-dihydroxy-N-methylcanadine <=> 3-O-acetyl-4'-O-demethylpapaveroxine
  unnamed reaction, rxn44387; MetaCyc RXN-13809; Rhea 57392, 57393, 57394, 57395
H2O + S-Adenosyl-L-methionine + 12-ethyl-8-isobutylbacteriochlorophyllide c <=> L-Methionine + H+ + 5'-Deoxyadenosine + 12-ethyl-71-hydroxy-8-isobutylbacteriochlorophyllide c
  unnamed reaction, rxn44388; MetaCyc RXN-17458
S-Adenosyl-L-methionine + a trans-delta18-37-hydroxy-38-methyl-C58:1-[acp] <=> S-Adenosyl-homocysteine + H+ + a trans-delta18-37-methoxy-20,38-dimethyl-C58:1-[acp]
  unnamed reaction, rxn44389; MetaCyc RXN-15342; not balanced as written (CI:-2)
NAD + Isochenodeoxycholate <=> NADH + H+ + 7alpha-hydroxy-3-oxo-5beta-cholanate
  unnamed reaction, rxn44391; dG'0 2.2 +/- 0.4 kcal/mol (eQuilibrator); MetaCyc RXN-17411; Rhea 47516, 47517, 47518, 47519
GDP-4-oxo,6-deoxy-D-lyxo-heptose <=> GDP-6-deoxy-4-keto-D-arabino-heptose
  unnamed reaction, rxn44393; dG'0 0.0 +/- 0.0 kcal/mol (eQuilibrator); MetaCyc RXN-16161
O2 + H+ + Cl- + FADH2 + SgcC2-beta-tyrosine <=> 2 H2O + FAD + SgcC2-3-chloro-beta-tyrosine
  unnamed reaction, rxn44394; MetaCyc RXN-15397
O2 + NADH-P-OR-NOP + pretenellin A <=> 2 H2O + NAD-P-OR-NOP + 3-[(2E,4E)-4,6-dimethyl-2,4-octadienoyl]-4-hydroxy-5-(4-hydroxyphenyl)-2(1H)-pyridinone
  unnamed reaction, rxn44395; MetaCyc RXN-15886
2-propenyl-thiohydroximate-O-sulfate => Sulfate + S + 3-butenylnitrile
  unnamed reaction, rxn44397; MetaCyc RXN-18225; Rhea 69276, 69277, 69278, 69279
O2 + L-Tryptophan + H+ + Donor-H2 <=> H2O + CO2 + NH3 + Indoleacetaldehyde + Acceptor
  unnamed reaction, rxn44398; MetaCyc RXN-5402; not balanced as written (CPDFORMERROR)
H2O + 8-amino-8-demethylriboflavin 5'-phosphate => Phosphate + 8-amino-8-demethylriboflavin
  unnamed reaction, rxn44399; dG'0 -4.5 +/- 0.4 kcal/mol (eQuilibrator); MetaCyc RXN-18506
2-indolinone-3-acetate + Glucosylated-Glucose-Acceptors <=> 1-O-{2-oxoindol-3-ylacetyl)-beta-D-glucopyranoside
  unnamed reaction, rxn44400; MetaCyc RXN-9088; not balanced as written (MI:O:-1/R:-1|CI:1)
NAD + Palmitoleoyl-ACPs <=> NADH + 3 H+ + Trans-D3-cis-D9-hexadecenoyl-ACPs
  unnamed reaction, rxn44401; MetaCyc RXN-10661; not balanced as written (CI:2)
CPD-17877 <=> ACP + 12a-deshydroxy-desmethylanthrotainin
  unnamed reaction, rxn44403; MetaCyc RXN-16578; not balanced as written (CI:-1)
Cyanidin 3-O-glucoside + 1-Feruloyl-D-glucose => H+ + Ferulate + cyanidin-3,5-diglucoside
  cyanidin 3-O-glucoside 5-O-glucosyltransferase (feruloyl-glucose), rxn44405; dG'0 -20.9 +/- 0.6 kcal/mol (eQuilibrator); MetaCyc RXN-14432
3 O2 + Heme + 2 H+ + 3 Donor-H2 <=> 3 H2O + Fe+2 + 3 Acceptor + 8,12-bis(2-carboxyethyl)-19-formyl-3,7,13,18-tetramethyl-3,17-divinylbiladiene-ab-1,15(21H)-dione
  unnamed reaction, rxn44407; MetaCyc RXN-18346; not balanced as written (CPDFORMERROR)
DPG + Protein-Histidines <=> PTSH-PHOSPHORYLATED + CPD-16758
  unnamed reaction, rxn44408; MetaCyc RXN-15509, RXN-15512; not balanced as written (MI:H:-2/O:-3/P:-1/R:2|CI:1)
H2O + CPD-17926 <=> D-Alanine + a nascent peptidoglycan with (L-alanyl-gamma-D-glutamyl-meso-2,6-diaminopimelate) tripeptide
  unnamed reaction, rxn44409; MetaCyc RXN-16664
Pyruvate + H+ + E-2-keto-alk-3-ene <=> CO2 + 4-Acetyl-2-keto-compounds
  pyruvate:alpha,beta-unsaturated carbonyl compound acetaldehydetransferase (decarboxylating), rxn44410; MetaCyc RXN-15768
O2 + LTA4 + Donor-H2 <=> LXA4 + Acceptor
  unnamed reaction, rxn44411; MetaCyc RXN66-486; not balanced as written (CPDFORMERROR)
ATP + (+)-threo-2-amino-3-methylpentanoate + CPD-17920 <=> PPi + AMP + H+ + CPD-17921
  aureobasidin A synthetase, rxn44412; MetaCyc RXN-16642
ACP + quinoxaline-2-carboxyl adenylate <=> AMP + H+ + QXC-ACP
  unnamed reaction, rxn44413; MetaCyc RXN-17155; not balanced as written (MI:C:3/H:4/N:1/O:1/R:1|CI:2)
H2O + NADP + 22-oxo-behenoyl-CoA => NADPH + 2 H+ + 22-carboxy-docosanoyl-CoA
  unnamed reaction, rxn44416; dG'0 -10.1 +/- 0.4 kcal/mol (eQuilibrator); MetaCyc RXN-12157